S-adenosyl-L-methionine biosynthesis in Synechococcus sp. (strain CC9902)

Class: Amino-acid biosynthesis

Sub-pathway: S-adenosyl-L-methionine from L-methionine
Step 1 of 1: S-adenosylmethionine synthase, gene metK (Syncc9902_1869), UniProt Q3AWE6, EC 2.5.1.6
  L-methionine + ATP + H2O = S-adenosyl-L-methionine + phosphate + diphosphate [RHEA:21080]
  Cofactors: Mg(2+), K(+)
  Location: Cytoplasm
  Evidence for the pathway: by sequence model
